Source: MetaCyc pathway diagram

Processes:
1. phe => ammonium + trans-cinnamate
   catalysed by: PAL1; EncP; phenylalanine/tyrosine ammonia-lyase; phenylalanine ammonia-lyase
2. NADPH + O2 + trans-cinnamate + H+ => H2O + 4-coumarate + NADP+
   catalysed by: ATC4H [endoplasmic reticulum]

This is the pathway phenylpropanoid biosynthesis, initial reactions

Identifier: PWY1F-467
